Organism: Mus musculus
Source: miRTarBase
Content: experimentally tested microRNA to target interactions; genes are those of the organism named

Weak evidence from HITS-CLIP聽, PMID 24038734 (1):
- Fasl (Fas ligand)

microRNA: hsa-miR-539-3p
